Ortholog: heart-and neural crest derivatives-expressed protein 2
KEGG ortholog K18486
Symbol: HAND2

Functional classification:
KEGG Orthology (KO) > Brite Hierarchies > Protein families: genetic information processing > Transcription factors
Transcription factors > Eukaryotic type > Basic helix-loop-helix (bHLH) > Tal/Twist/Atonal/Hen, Mesodermal Twist-like factors

Genes in model organisms:
Homo sapiens (human): HAND2
Mus musculus (house mouse): Hand2
Drosophila melanogaster (fruit fly): Hand
Rattus norvegicus (rat): Hand2
Danio rerio (zebrafish): hand2

References:
Srivastava D. HAND proteins: molecular mediators of cardiac development and congenital heart disease. Trends Cardiovasc Med 9:11-8 (1999) doi:10.1016/S1050-1738(98)00033-4
